# 4-hydroxycinnamyl alcohol 4-D-glucoside beta-D-glucosidase
KEGG reaction R04006

Equation:
4-Hydroxycinnamyl alcohol 4-D-glucoside + H2O <=> 4-Coumaryl alcohol + D-Glucose

Compounds:
* H2O (C00001, H2O)
* D-Glucose (C00031, C6H12O6)
* 4-Coumaryl alcohol (C02646, C9H10O2)
* 4-Hydroxycinnamyl alcohol 4-D-glucoside (C05855, C15H20O7)

Substrate-product pairs:
* 4-Coumaryl alcohol / 4-Hydroxycinnamyl alcohol 4-D-glucoside (RC00171)
* D-Glucose / 4-Hydroxycinnamyl alcohol 4-D-glucoside (RC00714)

Pathways:
* Phenylpropanoid biosynthesis (map00940)
* Biosynthesis of secondary metabolites (map01110)

Enzymes:
* coniferin beta-glucosidase (EC 3.2.1.126)
